Type: complex
Organism: Homo sapiens

Targets:
1. [this complex] up-regulates mRNA_nuclear_export (phenotype) (indirect). PMID 23754955

Regulator: NXF5-NXT1 mRNA nuclear export factor complex
Identifier: SIGNOR-C616
Members: NXT1, NXF5